Organism: Homo sapiens
EC: 1.2.1.5

Reactions catalysed
Aldophosphamide + NAD + Water => Carboxyphosphamide + NADH + Hydrogen Ion

Function
Oxidizes medium and long chain saturated and unsaturated aldehydes. Metabolizes also benzaldehyde. Low activity towards acetaldehyde and 3,4-dihydroxyphenylacetaldehyde. May not metabolize short chain aldehydes. May use both NADP(+) and NAD(+) as cofactors. May have a protective role against the cytotoxicity induced by lipid peroxidation.

Enzyme or complex: Aldehyde dehydrogenase family 3 member B1 (ALDH3B1, UniProt P43353)